CSNK1G1 (Homo sapiens): relations recorded in PhosphoSitePlus

CSNK1G1 controls phosphorylation of APC [PMID 12628243, 17910481]; LRP6 [PMID 16341016, 16341017, 17569865, 18077588, 18772438, 19107203 and 6 more]; LYN [PMID 17192257, 18088087, 18669648, 18691976, 19369195, 19415658 and 38 more]; RELA [PMID 10521409, 11259436, 11359840, 12368228, 12419817, 12759443 and 169 more]; SNCA [PMID 32461689, 37252975].